KAT6B: pathway-derived functional interactions
Reactome functional interaction network. Organism: Homo sapiens.

KAT6B acts on [catalysis] TP53, TP63, TP73.
KAT6B is acted on by [expression control] FOS, NFYA, NFYB, PBX3, SP1, SP2.
KAT6B is functionally linked, without direction, to [same complex] BRPF1, ING5, MEAF6.
KAT6B is inhibited by (-) [inhibition] HDAC1, MTA2.